Text mining of the figure suggests these Homo sapiens genes: PANX1, NLRP3, CAMK2B, P2RX7

Caption: Ivermectin induces P2X4/P2X7-dependent activation of Pannexin-1 channels and release of ATP. The release of ATP might be transiently protective, but only in cell types that are highly sensitive to Ivermectin-induces cell swelling when ATP and Ca2+signaling are essential for control of cell volume. In cancer cells where no cell size changes can be observed (for example human TNBC MDA-MB-231 cells), high concentrations of ATP (1–3 mM) immediately enhance Ivermectin cytotoxicity. Potentiated P2X7 receptor signaling drives a fast progressing necrotic/pyroptotic mechanism driven by NADPH oxidases-generated ROS, cytosolic Ca2+/CaMKII activation, and MPTP, and characterized by caspase-1 cleavage, due to possible NLRP3 inflammasome activation. Necrotic killing is followed by a slower progressing apoptotic cell death program mediated by caspase-3 activation. The failure of the default apoptotic pathway might be attributed to faster activation of caspase-1, inadequate autophagic control of mitochondrial MPTP, collapse of cellular energy metabolism, resulting in rapid progression of necrotic cell death. Damage to mitochondria and ER stress as well as potential depletion of cellular ATP reserves simultaneously promote autophagy that might render even the slower apoptotic pathway immunogenic.
Paper: Modulation of P2X4/P2X7/Pannexin-1 sensitivity to extracellular ATP via Ivermectin induces a non-apoptotic and inflammatory form of cancer cell death. Dobrin Draganov, et al. Sci Rep. 2015;5:16222. PMC4639773, F7
Pathway figure: Modulation of P2X4/P2X7/Pannexin-1 sensitivity to extracellular ATP via Ivermectin induces a non-apoptotic and inflammatory form of cancer cell death
